(2E)-octenal + NAD(+) + H2O = (2E)-octenoate + NADH + 2 H(+)
Rhea reaction RHEA:59920

Left side:
- (2E)-octenal [(E)-oct-2-enal]: CHEBI:61748; formula C8H14O, charge 0; SMILES CCCCC/C=C/C=O
- NAD(+) [NAD(1−)]: CHEBI:57540; formula C21H26N7O14P2, charge -1; SMILES NC(=O)c1ccc[n+]([C@@H]2O[C@H](COP(=O)([O-])OP(=O)([O-])OC[C@H]3O[C@@H](n4cnc5c(N)ncnc54)[C@H](O)[C@@H]3O)[C@@H](O)[C@H]2O)c1
- H2O [water]: CHEBI:15377; formula H2O, charge 0; SMILES O
Right side:
- (2E)-octenoate [(2E)-oct-2-enoate]: CHEBI:143526; formula C8H13O2, charge -1; SMILES CCCCC/C=C/C(=O)[O-]
- NADH [NADH(2−)]: CHEBI:57945; formula C21H27N7O14P2, charge -2; SMILES NC(=O)C1=CN([C@@H]2O[C@H](COP(=O)([O-])OP(=O)([O-])OC[C@H]3O[C@@H](n4cnc5c(N)ncnc54)[C@H](O)[C@@H]3O)[C@@H](O)[C@H]2O)C=CC1
- 2 x H(+) [hydron]: CHEBI:15378; formula H, charge 1; SMILES [H+]
Reaction SMILES (left to right): [H]C(=O)/C=C/CCCCC.NC(=O)C1=CC=C[N+]([C@@H]2O[C@H](COP(=O)([O-])OP(=O)([O-])OC[C@H]3O[C@@H](N4C=NC5=C4N=CN=C5N)[C@H](O)[C@@H]3O)[C@@H](O)[C@H]2O)=C1.[H]O[H]>>CCCCC/C=C/C(=O)[O-].NC(=O)C1=CN([C@@H]2O[C@H](COP(=O)([O-])OP(=O)([O-])OC[C@H]3O[C@@H](N4C=NC5=C4N=CN=C5N)[C@H](O)[C@@H]3O)[C@@H](O)[C@H]2O)C=CC1.[H+].[H+]
Status: approved, chemically balanced.
Gene Ontology function: GO:0052814 medium-chain fatty aldehyde dehydrogenase (NAD+) activity
Specific form of: a medium-chain fatty aldehyde + NAD(+) + H2O = a medium-chain fatty acid + NADH + 2 H(+) (RHEA:69763)

Enzymes curated in Swiss-Prot (4 proteins, 4 organisms):
- Homo sapiens (Human): ALDH3B1, Aldehyde dehydrogenase family 3 member B1 (P43353; physiological direction left-to-right; experimental; PMID:17382292)
- Bos taurus (Bovine): ALDH3B1, Aldehyde dehydrogenase family 3 member B1 (Q1JPA0; physiological direction left-to-right; by similarity)
- Mus musculus (Mouse): Aldh3b1, Aldehyde dehydrogenase family 3 member B1 (Q80VQ0; physiological direction left-to-right; by similarity)
- Rattus norvegicus (Rat): Aldh3b1, Aldehyde dehydrogenase family 3 member B1 (Q5XI42; physiological direction left-to-right; by similarity)

Literature: PMID:17382292
